TRNA-queuosine biosynthesis in Stenotrophomonas maltophilia (strain K279a)

Class: tRNA modification

Member: NADPH-dependent 7-cyano-7-deazaguanine reductase, gene queF (Smlt4277), UniProt B2FJS1, EC 1.7.1.13
  7-aminomethyl-7-carbaguanine + 2 NADP(+) = 7-cyano-7-carbaguanine + 2 NADPH + 3 H(+) [RHEA:13409]
  Location: Cytoplasm
  Function: Catalyzes the NADPH-dependent reduction of 7-cyano-7-deazaguanine (preQ0) to 7-aminomethyl-7-deazaguanine (preQ1).
  Evidence for the pathway: by sequence model
Member: Queuine tRNA-ribosyltransferase, gene tgt (Smlt2009), UniProt B2FN00, EC 2.4.2.29
  7-aminomethyl-7-carbaguanine + guanosine(34) in tRNA = 7-aminomethyl-7-carbaguanosine(34) in tRNA + guanine [RHEA:24104]
  Cofactors: Zn(2+)
  Function: Catalyzes the base-exchange of a guanine (G) residue with the queuine precursor 7-aminomethyl-7-deazaguanine (PreQ1) at position 34 (anticodon wobble position) in tRNAs with GU(N) anticodons (tRNA-Asp, -Asn, -His and -Tyr). Catalysis occurs through a double-displacement mechanism. The nucleophile active site attacks the C1' of nucleotide 34 to detach the guanine base from the RNA, forming a covalent enzyme-RNA intermediate. The proton acceptor active site deprotonates the incoming PreQ1, allowing a nucleophilic attack on the C1' of the ribose to form the product. After dissociation, two additional enzymatic reactions on the tRNA convert PreQ1 to queuine (Q), resulting in the hypermodified nucleoside queuosine (7-(((4,5-cis-dihydroxy-2-cyclopenten-1-yl)amino)methyl)-7-deazaguanosine).
  Evidence for the pathway: by sequence model
